Text mining of the figure suggests these Homo sapiens genes: NLRC3, CGAS, USP21, AIM2, IRF3, NLRX1, NLRP3

Caption: The interaction between ALR, NLR, and cGLR (cGAS/STING signaling pathway). AIM-2 (an ALR) activation in response to the cytosolic DNA in non-myeloid cells inhibits cGAS/STING signaling activation by causing an increased K+ efflux that is dispensable in human myeloid cells. AIM-2 activation induces caspase 1 activation to induce the generation of the pro-inflammatory cytokines IL-1β and IL-18 and gasdermin-D channel formation for K+ efflux. In human myeloid cells, cGAS/STING activation in response to the cytosolic dsDNA induces K+ efflux upstream of NLRP3 activation, which involves STING trafficking to the lysosome and LCD. cGAS/STING/NLRP3 signaling axis activation been observed during HSV-1 infection, where STING-dependent type 1 IFNs are not produced, and instead NLRP3-dependent IL-1β, IL-18, and gasdermin formation occurs, causing pyroptosis. Chitin-derived polysaccharide adjuvants also activate the cGAS/STING/NLRP3 signaling axis by increasing mitochondrial ROS generation. NLRC3 activation in response to palmitic acid blocks cGAS//STING signaling by activating p38MAP and USP21. NLRX1 residing on the outer mitochondrial membrane also inhibits cGAS/STING signaling by directly interacting with STING and blocking TBK1 activation and the downstream type 1 IFN signaling pathway. Details are mentioned in the text
Paper: cGLRs Join Their Cousins of Pattern Recognition Receptor Family to Regulate Immune Homeostasis. Vijay Kumar, et al. Int J Mol Sci. 2024 Feb;25(3). PMC10855445, F3
Pathway figure: Interaction between ALR, NLR, and cGLR (cGAS/STING signaling pathway)
